quiannulatic acid biosynthetic gene cluster (FunBGCs FBGC00012)

Organism: Emericella variecolor NBRC 32302
Core enzymes: chimeric TS

Genes, in cluster order
- Qnn-P450 (BAX76656.1; 513 aa, -): cytochrome P450 monooxygenase Qnn-P450
- EvQS (BAX76657.1; 746 aa, +): terpene synthase EvQS

References: PMID 27447198, doi:10.1021/jacs.6b05799